# PYR complex

Organism: Mus musculus
Source: CORUM
Purification: chromatography technologies; affinity chromatography technologies
Reference: PMID 11003653

Ikaros targets two types of chromatin-remodeling factors-activators (SWI/SNF) and repressors (NuRD)-in a single complex (PYR complex) to the beta-globin locus in adult erythroid cells. Since the authors did not specify Actin as well as Actin-like protein 6, we used isoform Actb and isoform Actl6a, respectively.

Subunits (12):
- Smarce1 (SWI/SNF related BAF chromatin remodeling complex subunit E1): SWI/SNF-related matrix-associated actin-dependent regulator of chromatin subfamily E member 1
- Actb (actin, beta): Actin, cytoplasmic 1
- Hdac2 (histone deacetylase 2): Histone deacetylase 2
- Chd4 (chromodomain helicase DNA binding protein 4): Chromodomain-helicase-DNA-binding protein 4
- Hmgb1 (high mobility group box 1): High mobility group protein B1
- Rbbp7 (retinoblastoma binding protein 7, chromatin remodeling factor): Histone-binding protein RBBP7
- Smarcd1 (SWI/SNF related BAF chromatin remodeling complex subunit D1): SWI/SNF-related matrix-associated actin-dependent regulator of chromatin subfamily D member 1
- Ikzf1 (IKAROS family zinc finger 1): DNA-binding protein Ikaros
- Smarcc1 (SWI/SNF related BAF chromatin remodeling complex subunit C1): SWI/SNF complex subunit SMARCC1
- Smarcc2 (SWI/SNF related BAF chromatin remodeling complex subunit C2): SWI/SNF complex subunit SMARCC2
- Smarcb1 (SWI/SNF related BAF chromatin remodeling complex subunit B1): SWI/SNF-related matrix-associated actin-dependent regulator of chromatin subfamily B member 1
- Actl6a (actin-like 6A): Actin-like protein 6A

Synonyms: Ikaros containing chromatin remodeling complex
Functions: DNA topological change; regulation of RNA biosynthetic process; regulation of transcription, DNA-templated; protein deacetylation; DNA binding; chromosome organization; erythrocyte differentiation; nucleus; chromatin remodeling
